Regulator: phosphatidylcholine
Type: chemical
Organism: Homo sapiens
Identifier: CHEBI:64482

Targets:
- phosphatidylcholine (chemical) is a component of Inner_mitochondrial_membrane (complex). PMID 25627476
- phosphatidylcholine (chemical) is a component of Outer_mitochondrial_membrane (complex). PMID 25627476